Organism: Homo sapiens
EC: 6.1.1.20

Function:
Catalyzes direct attachment of p-Tyr (Tyr) to tRNAPhe. Permits also, with a lower efficiency, the attachment of m-Tyr to tRNAPhe, thereby opening the way for delivery of the misacylated tRNA to the ribosome and incorporation of ROS-damaged amino acid into proteins.

Reactions catalysed:
Adenosine triphosphate + L-Phenylalanine + tRNA(Phe) => Adenosine monophosphate + Pyrophosphate + L-Phenylalanyl-tRNA(Phe)

Enzyme or complex: Phenylalanine--tRNA ligase, mitochondrial (FARS2, UniProt O95363)